trehalose biosynthesis III (MetaCyc pathway)

2 reactions in ModelSEED biochemistry, ordered through shared intermediates.

1. GDP-glucose + alpha-D-Glucose 6-phosphate <=> GDP + H+ + Trehalose 6-phosphate
  GDPglucose:D-glucose-6-phosphate 1-alpha-D-glucosyltransferase, rxn15310; EC 2.4.1.36
2. H2O + Trehalose 6-phosphate <=> Phosphate + TRHL
  Trehalose-6-phosphate phosphohydrolase, rxn02004; EC 3.1.3.12; dG'0 -3.3 +/- 1.5 kcal/mol (dGPredictor)

Classes: Trehalose Biosynthesis; Organic Solute Biosynthesis; Metabolic Regulator Biosynthesis; Sugar Biosynthesis; Carbohydrate Biosynthesis